MNXR165433: aspartoacylase

Reaction: L-aspartate (MNXM1364497) + a carboxylate (MNXM739611) = an N-acyl-L-aspartate (MNXM5236) + H2O (WATER)
Not balanced or not checked.
Compounds:
- L-aspartate (MNXM1364497; chebi:29991), C4H6NO4, charge -1, SMILES [NH3+][C@@H](CC(=O)[O-])C(=O)[O-]
- a carboxylate (MNXM739611; chebi:29067), CO2*, charge -1, SMILES [*]C(=O)[O-]
- an N-acyl-L-aspartate (MNXM5236; chebi:58497), C5H4NO5*, charge -2, SMILES [*]C(=O)N[C@@H](CC(=O)[O-])C(=O)[O-]
- H2O (WATER; mnx:WATER), H2O, charge 0, SMILES [H]O[H]
EC numbers: 3.5.1.15 (aspartoacylase)

The same reaction in each source database:
- Rhea 10872: an N-acyl-L-aspartate + H2O = a carboxylate + L-aspartate
